Phytochemicals, Two New Sulphur Glycosides and Two New Natural Products, from Shepherd’s Purse Seed and Their Activities
Phytochemicals, Two New Sulphur Glycosides and Two New Natural Products, from Shepherd’s Purse Seed and Their Activities. Zhen-Zhen Wei, et al. Molecules. 2024 Sep;29(17). PMC11397210, F4

Proposed biosynthetic pathway for compounds 1–4
